# Dh31-R
Organism: Drosophila melanogaster

Ligands in cell-cell communication lists:
1. Dh31 (Diuretic hormone class 2): listed by FlyPhoneDB, FlyPhoneDB2; other; high rank; annotation
2. CG15818: listed by FlyPhoneDB2; other; moderate rank; prediction
3. Cam (Calmodulin): listed by FlyPhoneDB2; other; moderate rank; prediction
4. lectin-24A: listed by FlyPhoneDB2; other; moderate rank; prediction
5. lectin-28C: listed by FlyPhoneDB2; other; moderate rank; prediction